MetaCyc pathway: myo-inositol degradation II

6 reactions in ModelSEED biochemistry, ordered through shared intermediates.

1. rxn00879 | myo-Inositol:NAD+ 2-oxidoreductase | NAD + L-Inositol <=> NADH + H+ + 2-Inosose | EC 1.1.1.18; dG'0 2.1 +/- 0.5 kcal/mol (eQuilibrator)
2. rxn20220 | myo-inositol:NAD+ oxidoreductase | NAD + L-Inositol <=> NADH + H+ + 1-Keto-D-chiro-inositol | EC 1.1.1.18; dG'0 2.1 +/- 0.5 kcal/mol (eQuilibrator)
3. rxn43968 | unnamed reaction | NADH + 2 H+ + 2,4-didehydro-inositol => NAD + 2-Inosose | dG'0 2.7 +/- 0.7 kcal/mol (eQuilibrator)
4. rxn45210 | unnamed reaction | H2O + 2,4-didehydro-inositol => 5-dehydro-L-gluconate
5. rxn44001 | unnamed reaction | 5-dehydro-L-gluconate <=> D-Tagaturonate | dG'0 -0.6 +/- 0.3 kcal/mol (eQuilibrator)
6. rxn44602 | unnamed reaction | D-Tagaturonate <=> FRUCTURONATE | EC 5.1.2.7; dG'0 0.6 +/- 0.3 kcal/mol (eQuilibrator)

Classes: Sugar Alcohol Degradation; Sugar Derivative Degradation; Secondary Metabolite Degradation; Degradation/Utilization/Assimilation